ubr3 (ZFIN:ZDB-GENE-030131-1473)
GO-CAM causal activity model. Organism: Danio rerio.

Annotated activities:
- ubr3 acts causally upstream of or within eye morphogenesis [PMID 27195754]